# putative
Organism: Homo sapiens
Source: talklr, flag

Members (458):
ACKR1, ACVR1, ACVR1B, ACVR2A, ACVR2B, ADCY1, ADCY7, ADCY8, ADCY9, ADGRE2, ADGRL4, AGR2, ANGPT1, ANGPT2, ANGPT4, ANGPTL2, ANGPTL4, ANKRD13C-DT, APOB, APOC3, APOE, APP, AREG, ASGR1, ASGR2, ASIC3, ATP6AP2, B2M, BCAN, BDNF, BEX3, BGN, BMP10, BMP15, BMP3, BMP4, BMP5, BMP6, BMP8B, BMPR1A, BMPR1B, BMPR2, BTLA, C3, C5AR1, C6orf15, CACHD1, CACNA1C, CALCR, CALR
CAMP, CAV1, CCL13, CCN1, CCN3, CCR4, CCR5, CCR9, CD109, CD151, CD247, CD34, CD3D, CD3G, CD4, CD40LG, CD44, CD47, CD48, CD55, CD79A, CD81, CDH1, CDH19, CDH2, CDH6, CELA3B, CGA, CGB8, CGN, CHRM3, CHRNA4, CLEC10A, CLEC11A, CLEC2B, CLEC3A, CNR1, CNTN2, COL11A1, COL17A1, COL1A1, COL1A2, COL2A1, COL3A1, COL4A1, COL4A3, COL4A4, COL4A5, COL4A6, COL5A1
COL5A2, COL6A1, COL6A2, COL6A3, COL7A1, CRIPTO, CSF2, CSHL1, CXCL12, CXCL13, CXCL8, CXCR3, CXCR4, DCC, DDR1, DLK1, DLL1, DLL3, DRD4, DSCAM, DYSF, EBI3, ECM1, EDIL3, EDN1, EDNRA, EDNRB, EFNA1, EFNA2, EFNA3, EFNA4, EFNA5, EFNB1, EFNB3, EGF, EGFL8, EGFR, ENG, EPHA1, EPHA4, EPHA6, EPHB1, EPHB2, EPHB6, ERBB2, ERBB3, EREG, ESAM, F10, F2
F3, FARP2, FASLG, FBN1, FGA, FGF1, FGF10, FGF11, FGF12, FGF13, FGF14, FGF16, FGF21, FGF6, FGFR1, FGFR2, FGFR3, FGFR4, FGFRL1, FLT1, FLT4, FN1, FSHR, FST, FZD1, FZD5, FZD6, FZD7, FZD8, GABBR2, GDF10, GDNF, GHR, GIP, GJB2, GLP1R, GNAI2, GNAS, GNB3, GP1BB, GP9, GPC1, GPC2, GPR162, GREM1, GYPE, GZMB, HBEGF, HHIPL2, HJV
HLA-A, HLA-B, HLA-C, HLA-E, HLA-F, HLA-G, HP, HRAS, HSPG2, HTR2A, IAPP, IBSP, ICAM1, IFITM1, IGF1, IGF1R, IL10, IL16, IL17RC, IL18, IL1RL2, IL1RN, IL2, IL20RA, IL21R, IL22, IL26, IL6, IL6ST, INHA, INHBE, INSR, ITGA1, ITGA11, ITGA2, ITGA2B, ITGA3, ITGA4, ITGA5, ITGA6, ITGA7, ITGA8, ITGA9, ITGAD, ITGAL, ITGAM, ITGAV, ITGB1, ITGB2, ITGB4
ITGB5, ITGB6, JAG2, KCNJ4, KDR, KIDINS220, KIR2DL1, KIR2DL3, KIR3DL1, KIT, KLRC1, KLRD1, KLRG1, KNG1, L1CAM, LAMA1, LAMA2, LAMA4, LAMA5, LAMB1, LAMB3, LAMC1, LAMC2, LAMC3, LEP, LGALS3BP, LILRB2, LIN7C, LPA, LPL, LRP2, LRP5, LRP6, LRP8, LRRC4C, LTA, LTBR, LTF, LY6G5C, LY6G6C, LY96, LYPD3, LYVE1, LYZ, MAGED1, MATN1, MDK, MELTF, MIA, MMP7
MMP9, MOG, MRC2, NCAM1, NCAN, NCR3, NECTIN4, NGF, NGFR, NID1, NOTCH1, NOTCH2, NOTCH3, NOTCH4, NPR3, NPTN, NPY1R, NPY2R, NRCAM, NRG1, NRG2, NRG4, NRP1, NT5E, NTF4, NTNG2, NTRK3, NTS, OCLN, OLAH, OMG, OPRD1, OPRK1, OR1E1, P2RX7, P4HB, PAPLN, PDGFA, PDGFB, PDGFC, PDGFD, PDGFRA, PDGFRB, PENK, PGAP6, PGRMC1, PI3, PIP, PKM, PLAT
PLAU, PLAUR, PLD2, PLG, PLSCR4, PLXNA1, PLXNA2, PLXNA3, PLXNA4, PPBP, PPY, PRLR, PROC, PSAP, PSEN1, PSPN, PTPRA, PTPRB, PTPRD, PTPRZ1, QDPR, RAMP3, REN, RET, RGMA, RGMB, RIMS1, ROBO4, RSPO1, RTN4, RTN4RL1, S1PR1, S1PR3, S1PR4, S1PR5, SAA1, SCARB1, SDC1, SDC2, SDC3, SDC4, SELL, SELP, SELPLG, SEMA3A, SEMA3E, SEMA3F, SERPINC1, SERPINE1, SFTPD
SIRPA, SIRPB1, SIRPG, SLC16A4, SLC17A7, SLC18A2, SLC18A3, SLC44A5, SLC45A3, SLC5A11, SLC9C2, SLIT2, SLPI, SORBS1, SORT1, SPON2, TBXA2R, TCN2, TF, TFPI, TFRC, TGFA, TGFB1, TGFB2, TGFBR1, TGFBR2, TGM2, THBS1, THBS2, THPO, TIE1, TLR1, TLR2, TLR4, TNC, TNF, TNFRSF1A, TRAF3, TYRO3, UNC5B, VANGL1, VCAM1, VCAN, VEGFA, VEGFB, VEGFC, VEGFD, VIP, VLDLR, VTN
VWF, WNT1, WNT16, WNT2, WNT3, WNT3A, WNT7A, ZP3